Candidate Homo sapiens genes, from OCR of the figure and alias matching: LRG1, TLR4, NOD2, LTBP4

Caption: Convergent molecular pathways dysregulated in pediatric sepsis identified through multi-omic profiling. Schematic summarizing key molecular pathways implicated in pediatric sepsis across multiple omic layers. At the core is the host response to infection, surrounded by interacting genomic, epigenomic, transcriptomic, proteomic, metabolomic, and microbiome signatures. Genomic studies identify polymorphisms in innate immune genes (e.g., NOD2/CARD15, TLR4, LTBP4) associated with sepsis susceptibility and mortality risk. Epigenomic analyses demonstrate dynamic leukocyte DNA methylation changes that reprogram immune gene expression. Whole-blood transcriptomics has identified reproducible pediatric septic shock endotypes characterized by adaptive immune suppression and altered glucocorticoid signaling. Proteomic profiling highlights inflammatory and endothelial injury markers (e.g., IL-8, MCP-1, HSP70, Ang-2, Tie-2, LRG1, sCD25) associated with illness severity and outcomes. Metabolomic studies reveal mitochondrial stress, elevated acylcarnitines, altered amino acid profiles, and lipid perturbations linked to endothelial dysfunction and energy failure. Microbiome analyses demonstrate early dysbiosis, including reduced Bifidobacterium and increased Bacilli, preceding late-onset sepsis and contributing to barrier dysfunction. Collectively, these interconnected omic layers illustrate pediatric sepsis as a systems-level disorder driven by coordinated pathway dysregulation rather than isolated biomarkers
Paper: Multi-omic and computational approaches for biomarker discovery and clinical translation in pediatric sepsis. Logan R. Van Nynatten, et al. Front Pharmacol. 2026 May 01;17(NA). PMC13176221, F1
Pathway figure: Convergent molecular pathways dysregulated in pediatric sepsis identified through multi-omic profiling
